MNXR115519: calicivirin

Reaction: a 3C-like protease + an NTPase + a protein p22 + a protein p48 + an RNA-directed RNA polymerase = a Norovirus ORF1 protein + H2O
Not balanced or not checked.
EC numbers: 3.4.22.66 (calicivirin)

The same reaction in each source database:
- MetaCyc 3.4.22.66-RXN: H2O + a Norovirus ORF1 protein => a protein p48 + an NTPase + a protein p22 + a 3C-like protease + an RNA-directed RNA polymerase
- ModelSEED rxn46562: H2O + Norovirus-ORF1 = 3C-like-protease + NTPase + Protein-p22 + Protein-p48 + RNA-directed-RNA-polymerase
